# EIF2AK4 (eukaryotic translation initiation factor 2 alpha kinase 4)

Organism: Homo sapiens
Source: PhosphoSitePlus kinase-substrate dataset
Notation: residue and position, then seven residues on each side, with modifiable residues in lower case

Substrates (1):
- MARS1 (methionyl-tRNA synthetase 1): S229 EEELATLsEEEIAMA (in vitro); S472 LGRTLPGsDWTPNAQ in tRNA-synt_1g (in vitro); S662 NRAGMFVskFFGGYV (in vivo and in vitro)
